Pathway: AMP biosynthesis via salvage pathway
Organism: Treponema denticola (strain ATCC 35405 / DSM 14222 / CIP 103919 / JCM 8153 / KCTC 15104)

Class: Purine metabolism

Sub-pathway: AMP from ADP
Step 1 of 1: Adenylate kinase, gene adk (TDE_1112), UniProt Q73NP0, EC 2.7.4.3
  AMP + ATP = 2 ADP [RHEA:12973]
  Location: Cytoplasm
  Evidence for the pathway: by sequence model

Sub-pathway: AMP from adenine
Step 1 of 1: Adenine phosphoribosyltransferase, gene apt (TDE_1684), UniProt Q73M27, EC 2.4.2.7
  AMP + diphosphate = 5-phospho-alpha-D-ribose 1-diphosphate + adenine [RHEA:16609]
  Location: Cytoplasm
  Evidence for the pathway: by sequence model
